One subsystem of Koduru2022 - Lactobacillus casei BL23 (BioModels MODEL2210190002), a genome-scale metabolic model of Lacticaseibacillus casei BL23: 26 reactions and 26 genes.

reaction | equation | compartment | EC | gene rule | PMID
6-phospho-beta-glucosidase | 6-Phospho-beta-D-glucosyl-(1,4)-D-glucose + H2O -> D-Glucose 6-phosphate + D-Glucose | cytoplasm | 3.2.1.86 | COBRAProtein418 or COBRAProtein419 or COBRAProtein417 | -
phosphoglucomutase | D-Glucose 1-phosphate <-> D-Glucose 6-phosphate | cytoplasm | 5.4.2.2 | COBRAProtein428 | -
Glucose 6 phosphate isomerase | D-Glucose 6-phosphate <-> beta-D-glucose 6-phosphate | cytoplasm | 5.1.3.15, 5.3.1.9 | COBRAProtein649 | -
b-phosphoglucomutase | beta-D-glucose 6-phosphate <-> beta-D-Glucose 1-phosphate | cytoplasm | 5.4.2.6 | COBRAProtein429 | -
Glucose-6-phosphate isomerase | beta-D-glucose 6-phosphate -> D-Fructose 6-phosphate | cytoplasm | 5.3.1.9 | COBRAProtein649 | -
glucose 6 phosphate isomerase | D-Glucose 6-phosphate <-> D-Fructose 6-phosphate | cytoplasm | 5.3.1.9 | COBRAProtein649 | -
phosphofructokinase | ATP + D-Fructose 6-phosphate -> ADP + D-Fructose 1,6-bisphosphate + H+ | cytoplasm | 2.7.1.11 | COBRAProtein409 or COBRAProtein410 | -
fructose-bisphosphate aldolase | D-Fructose 1,6-bisphosphate <-> Dihydroxyacetone phosphate + Glyceraldehyde 3-phosphate | cytoplasm | 4.1.2.13 | COBRAProtein200 or COBRAProtein198 or COBRAProtein199 or COBRAProtein201 | -
triose-phosphate isomerase | Dihydroxyacetone phosphate <-> Glyceraldehyde 3-phosphate | cytoplasm | 5.3.1.1 | COBRAProtein508 | -
glyceraldehyde-3-phosphate dehydrogenase (NAD) | Glyceraldehyde 3-phosphate + Nicotinamide adenine dinucleotide + Phosphate <-> 3-Phospho-D-glyceroyl phosphate + H+ + Nicotinamide adenine dinucleotide - reduced | cytoplasm | 1.2.1.12 | COBRAProtein248 | -
phosphoglycerate kinase | 3-Phospho-D-glyceroyl phosphate + ADP <-> 3-Phospho-D-glycerate + ATP | cytoplasm | 2.7.2.3 | COBRAProtein420 | -
phosphoglycerate mutase | 3-Phospho-D-glycerate <-> D-Glycerate 2-phosphate | cytoplasm | 5.4.2.1 | COBRAProtein425 or COBRAProtein424 or COBRAProtein423 or COBRAProtein426 or COBRAProtein427 | -
enolase | D-Glycerate 2-phosphate <-> H2O + Phosphoenolpyruvate | cytoplasm | 4.2.1.11 | COBRAProtein193 | -
pyruvate kinase | ADP + H+ + Phosphoenolpyruvate -> ATP + Pyruvate | cytoplasm | 2.7.1.40 | COBRAProtein473 | -
pyruvate kinase | dADP + H+ + Phosphoenolpyruvate <-> dATP + Pyruvate | cytoplasm | 2.7.1.40 | COBRAProtein473 | -
pyruvate kinase | dGDP + H+ + Phosphoenolpyruvate <-> dGTP + Pyruvate | cytoplasm | 2.7.1.40 | COBRAProtein473 | -
pyruvate kinase | H+ + Phosphoenolpyruvate + UDP -> Pyruvate + UTP | cytoplasm | 2.7.1.40 | COBRAProtein473 | -
pyruvate kinase | GDP + H+ + Phosphoenolpyruvate -> GTP + Pyruvate | cytoplasm | 2.7.1.40 | COBRAProtein473 | -
pyruvate kinase | CDP + H+ + Phosphoenolpyruvate -> CTP + Pyruvate | cytoplasm | 2.7.1.40 | COBRAProtein473 | -
pyruvate kinase | H+ + IDP + Phosphoenolpyruvate -> ITP + Pyruvate | cytoplasm | 2.7.1.40 | COBRAProtein473 | -
fructose-bisphosphatase | D-Fructose 1,6-bisphosphate + H2O -> D-Fructose 6-phosphate + Phosphate | cytoplasm | 3.1.3.11 | COBRAProtein371 | -
ADP D fructose 6 phosphate 1 phosphotransferase | ADP + D-Fructose 6-phosphate <-> AMP + D-Fructose 1,6-bisphosphate + H+ | cytoplasm | 2.7.1.146 | COBRAProtein167 | -
hexokinase (D-glucose:ATP) | ATP + D-Glucose -> ADP + D-Glucose 6-phosphate + H+ | cytoplasm | 2.7.1.2 | COBRAProtein282 | -
fructokinase | ATP + D-Fructose -> ADP + D-Fructose 6-phosphate + H+ | cytoplasm | 2.7.1.56 | COBRAProtein282 | -
hexokinase (mannose:ATP) | ATP + D-Mannose -> ADP + D-Mannose 6-phosphate | cytoplasm | - | COBRAProtein282 | -
6-phospho-alpha-glucosidase | H2O + Lactose-6-phosphate -> D-Glucose 6-phosphate + D-Glucose | cytoplasm | 3.2.1.122 | COBRAProtein692 | -

Subsystem: Glycolysis / Gluconeogenesis